MNXR132678: 6-phosphofructokinase

Reaction: ITP + keto-D-fructose 6-phosphate = IDP + beta-D-fructose 1,6-bisphosphate + H(+)
Mass and charge balanced.
Compounds:
- ITP (MNXM1103428; chebi:61402), C10H11N4O14P3, charge -4, SMILES O=C1NC=NC2=C1N=CN2[C@@H]1O[C@H](COP(=O)([O-])OP(=O)([O-])OP(=O)([O-])[O-])[C@@H](O)[C@H]1O
- keto-D-fructose 6-phosphate (MNXM89629; chebi:57579), C6H11O9P, charge -2, SMILES O=C(CO)[C@@H](O)[C@H](O)[C@H](O)COP(=O)([O-])[O-]
- IDP (MNXM1104559; chebi:58280), C10H11N4O11P2, charge -3, SMILES O=C1NC=NC2=C1N=CN2[C@@H]1O[C@H](COP(=O)([O-])OP(=O)([O-])[O-])[C@@H](O)[C@H]1O
- beta-D-fructose 1,6-bisphosphate (MNXM1364229; chebi:32966), C6H10O12P2, charge -4, SMILES O=P([O-])([O-])OC[C@H]1O[C@](O)(COP(=O)([O-])[O-])[C@@H](O)[C@@H]1O
- H(+) (MNXM1; mnx:PROTON), H, charge 1, SMILES [H+]
EC numbers: 2.7.1.11 (6-phosphofructokinase)

The same reaction in each source database:
- SABIO-RK 24: ITP + D-Fructose 6-phosphate = IDP + D-Fructose 1,6-bisphosphate
- VMH ITPF6PT: D-Fructose 6-phosphate + ITP(3-) => h + D-Fructose 1,6-bisphosphate + IDP(3-)
